Proposed model of SVCV-P impairing antiviral IFN signaling by sequestering TBK1-IRF3 complexes via phase separation
SVCV phosphoprotein hijacks phase separation to immobilize the IRF3-TBK1 signaling axis and suppress interferon antiviral immunity. Yueyi Wang, et al. J Virol. 2026 Jan;100(1). PMC12817906, F11

Proposed model of SVCV-P impairing antiviral IFN signaling by sequestering TBK1-IRF3 complexes via phase separation. This schematic illustrates how SVCV-P inhibits host IFN responses through LLPS. The left panel depicts simplified molecular diagrams of SVCV-P, IRF3, and TBK1, highlighting their multivalent interactions that drive higher-order complex formation. The right panel shows that upon viral RNA stimulation, the RIG-I/MAVS signaling axis activates downstream TBK1, which phosphorylates IRF3 and facilitates its nuclear translocation, ultimately driving IFN gene expression (left pathway). During this process, TBK1 and IRF3 form functional condensates through LLPS (middle pathway), a crucial step for IFN induction. SVCV-P hijacks this process by competitively sequestering TBK1 (right pathway). The dynamic activity between IRF3-TBK1 and SVCV-P-TBK1 condensates facilitates their merger into ternary IRF3-TBK1-SVCV-P aggregates (middle pathway). These pathological aggregates immobilize IRF3, thereby suppressing antiviral IFN responses

Automatic matches of the figure's words to Homo sapiens gene names (unchecked): SSD, MAVS, TBK1, IRF3
